# NihR - Lactobacillaceae

Organism: Lactobacillaceae
Source: RegPrecise 3
Regulator type: Transcription factor
Regulation mode: activator
Genomes: Lactobacillus plantarum WCFS1 (6 genes); Pediococcus pentosaceus ATCC 25745 (7 genes); Lactobacillus sakei subsp. sakei 23K (11 genes); Lactobacillus fermentum IFO 3956 (7 genes); Lactobacillus brevis ATCC 367 (7 genes)
Most common sites: GTATACATTTGTTAAC, GTTAACAAATGTATAC, TGTAACAAATGTTATA, TATAACATTTGTTACA, TTGAACATTTGTTAAC, GTTAACAAATGTTCAA

Regulated gene orthologs, most conserved first:
- PF09861 (Conserved hypothetical protein, PF09861 family): 5 of 5 genomes (lp_0104, PEPE_1694, LSA0784, LAF_1733, LVIS_1849)
- PF00731 (Predicted enzyme, PF00731 family): 5 of 5 genomes (lp_0105, PEPE_1693, LSA0785, LAF_1732, LVIS_1850)
- nihR (Predicted transcriptional regulator for nickel homeostasis, Crp family): 5 of 5 genomes (lp_0103, PEPE_1695, LSA0783, LAF_1734, LVIS_1848)
- PF01969 (Conserved hypothetical protein, PF01969 family): 4 of 5 genomes (PEPE_1692, LSA0786, LAF_1731, LVIS_1851)
- LSA0788 (Predicted glycerol uptake facilitator protein): 4 of 5 genomes (PEPE_1691, LSA0788, LAF_1730, LVIS_1853)
- LSA0790 (ATP-utilizing enzyme of the PP-loop superfamily): 4 of 5 genomes (PEPE_1690, LSA0790, LAF_1729, LVIS_1852)
- nixA (High-affinity nickel permease): 3 of 5 genomes (PEPE_1696, LAF_1728, LVIS_1854)
- nikM (Nickel ECF transporter, substrate-binding protein): 2 of 5 genomes (lp_0102, LSA0782)
- nikQ (Nickel ECF transporter, transmembrane component): 2 of 5 genomes (lp_0101, LSA0781)
- nikO (Nickel ECF transporter, ATP-binding protein): 2 of 5 genomes (lp_0100, LSA0780)

Biological process: Nickel homeostasis
Regulator family: CRP
